# N2-succinyl-L-ornithine:2-oxoglutarate 5-aminotransferase
KEGG reaction R04217

Equation:
N2-Succinyl-L-ornithine + 2-Oxoglutarate <=> N-Succinyl-L-glutamate 5-semialdehyde + L-Glutamate

Compounds:
L-Glutamate (C00025, C5H9NO4)
2-Oxoglutarate (C00026, C5H6O5)
N2-Succinyl-L-ornithine (C03415, C9H16N2O5)
N-Succinyl-L-glutamate 5-semialdehyde (C05932, C9H13NO6)

Substrate-product pairs:
L-Glutamate / 2-Oxoglutarate (RC00006)
N2-Succinyl-L-ornithine / N-Succinyl-L-glutamate 5-semialdehyde (RC00062)

Pathways:
Arginine and proline metabolism (map00330)
Metabolic pathways (map01100)

Modules:
Arginine succinyltransferase pathway, arginine => glutamate (M00879)

Enzymes:
succinylornithine transaminase (EC 2.6.1.81)

Orthologs:
succinylornithine aminotransferase (astC, K00840): E. coli astC

Cross-references:
RHEA: 16956
